UMP biosynthesis via salvage pathway in Azotobacter vinelandii (strain DJ / ATCC BAA-1303)

Class: Pyrimidine metabolism

Sub-pathway: UMP from uracil
Step 1 of 1: Uracil phosphoribosyltransferase, gene upp (Avin_41360), UniProt C1DEU0, EC 2.4.2.9
  UMP + diphosphate = 5-phospho-alpha-D-ribose 1-diphosphate + uracil [RHEA:13017]
  Cofactors: Mg(2+)
  Regulation: Allosterically activated by GTP.
  Function: Catalyzes the conversion of uracil and 5-phospho-alpha-D-ribose 1-diphosphate (PRPP) to UMP and diphosphate.
  Evidence for the pathway: by sequence model
